Curated chemical-gene interactions, Comparative Toxicogenomics Database (part 2 of 18)
Organism: Rattus norvegicus

- Rrs1, Rsad1, Rsl1d1, Rsl24d1, RT1-M4, Rundc3b, Runx1, Ruvbl1, Ruvbl2, Sac3d1, Samd4a, Samd4b, Samd8, Sarm1, Sars1, Scara5, Sctr, Sdad1, Sde2, Sdhaf1, Sec22b, Sec23b, Sec23ip, Sec24b, Selenos, Selp, Sema3c, Sema3f, Sema7a, Septin11, Serinc2, Serp1, Serpinb8, Sesn2, Sestd1, Set, Setd4, Sf1, Sf3b4, Sfrp1, Sgms2, Sgsm3, Sh3bp4, Sh3pxd2b, Shc1, Shq1, Shtn1, Sidt1, Slain2, Slc10a2, Slc12a4, Slc13a5, Slc16a1, Slc16a6, Slc1a4, Slc22a8, Slc25a29, Slc25a37, Slc29a2, Slc30a7, Slc35b1, Slc35e1, Slc35f2, Slc35g1, Slc38a2, Slc39a6, Slc3a2, Slc5a3, Slc6a11, Slc6a9, Slc7a6os, Slk, Slu7, Smg8, Smn1, Smndc1, Smpdl3b, Sms-ps2, Smyd5, Snapc4, Snrpa, Snrpa1, Snrpd1, Snu13, Snx10, Snx16, Snx7, Sod2, Sowahc, Spata2, Spata2L, Sphk1, Spindoc, Spire1, Spire2, Spock2, Sprr1a, Spryd3, Spsb1, Sptan1, Sptb, Sptbn4, Sptlc2, Sqstm1, Srd5a3, Srfbp1, Srm, Srms, Srp19, Srp54a, Srp68, Srpk1, Srpra, Srrd, Srsf2, Srsf7, Srxn1, Ssr2, Ssr3, St6galnac2, Stac3, Stam, Stbd1, Stc1, Steap1, Steap2, Stk17b, Strap, Strn4, Stx18, Sugt1, Sulf1, Sult1e1, Sult4a1, Supt6h, Synpo, Sypl2, Tacc2, Taf1a, Taf1b, Taf1c, Taf1d, Taf4b, Taf7, Taf9, Tarbp1, Tars1, Tasor2, Tatdn2, Tax1bp3 (PMID 31150632)
- Tbc1d12, Tbc1d15, Tbc1d20, Tbkbp1, Tbl3, Tbrg1, Tbrg4, Tceal9, Tcof1, Tcp1, Tcp11l1, Tcp1-ps1, Tdrd3, Tenm3, Terf2, Tex10, Tex30, Tfb2m, Tfcp2l1, Tfe3, Tfg, Tgif1, Tgm1, Tgs1, Thap4, Thbs1, Thg1l, Thoc1, Timm17al1, Timm8a1, Timm9, Tiparp, Tiprl, Tjap1, Tjp2, Tlcd3a, Tma16, Tmbim1, Tmcc1, Tmeff2, Tmem11, Tmem150c, Tmem167a, Tmem171, Tmem184b, Tmem185b, Tmem62, Tmem68, Tmod3, Tmod4, Tnfaip1, Tnfaip6, Tnfrsf10b, Tnfrsf12a, Tnfrsf21, Tnip2, Tnk2, Tnn, Tnnc2, Tnni2, Tnnt3, Tnpo2, Tnpo3, Tomm20, Tomm40, Tomm5, Tox3, Tox4, Tp53inp1, Tp53rkb, Tpm4, Tpp2, Tra2a, Trabd, Traf3, Trak2, Trdmt1, Trim27, Trim35, Trim7, Trim80, Trip10, Trit1, Trmt1, Trmt10a, Trmt10c, Trmt13, Trmt2a, Trmt6, Trmt61a, Trnv, Trpc1, Trpm4, Tsc22d2, Tsen15, Tsr1, Tsr2, Ttc1, Ttc27, Ttc9, Ttpal, Tuba1a, Tuba1c, Tuba3a, Tuba4a, Tubb2a, Tubb3, Tubb4b, Tubb6, Tut1, Twf1, Txlng, Txndc5, Txnl1, Txnl4b, U2af1, Uap1, Uap1l2, Uba2, Uba2-ps1, Uba5, Ubald1, Ubald2, Ubap1, Ubap2, Ube2b, Ube2f, Ube2g2, Ube2j1, Ube2n, Ube2o, Ube3a, Ube3c, Ube4b, Ubtd2, Ubxn4, Ubxn8, Uchl3-ps1, Uck2, Ufd1, Ufl1, Ufm1, Ugdh, Umps, Unc13b, Uprt, Urb1, Urb2, Usp13, Usp14 (PMID 31150632)
- Usp16, Usp31, Usp33, Usp37, Usp39, Usp43, Usp54, Usp6nl, Uspl1, Slc22a30, Utp11, Utp14a, Utp15, Utp18, Utp20, Utp3, Utp4, Vangl1, Vars1, Vegfc, Vhl, Vldlr, Vom2r-ps40, Vps37a, Vps37c, Wars1, Wdr12, Wdr3, Wdr4, Wdr43, Wdr45, Wdr46, Wdr48, Wdr5, Wdr74, Wdr75, Wdr77, Wdr91, Wee1, Wipi2, Wnt9b, Wt1, Xpo4, Xpot, Yae1, Yap1, Yars1, Ybx3, Ydjc, Yipf5, Yju2b, Yme1l1, Yod1, Ypel5, Ythdf2, Ywhag, Zbtb10, Zbtb21, Zbtb8a, Zc3h12a, Zc3h15-ps3, Zc3h8, Zcchc3, Zcchc7, Zdhhc13, Zdhhc23, Zfand2a, Zfand4, Zfp1, Zfp141, Zfp142, Zfp189, Zfp263, Zfp276, Zfp280c, Zfp280d, Zfp330, Zfp449, Zfp507, Zfp560, Zfp57, Zfp593, Zfp598, Zfp612, Zfp639, Zfp64, Zfp655, Zfp668, Zfp746, Zfp770, Zfp777, Zfp819, Zfp9, Zmat3, Zmiz2, Zmynd19, Znhit2, Znhit3, Znrd2, Znrf1, Zpr1, Zranb2, Zswim8, Zw10, Zwint, Zxdb (PMID 31150632)
- Acer2, Aldh18a1, Ankle1, Anxa8, Arfgef3, Arpp19, Arrdc4, Atf3, Bhlha15, Bhlhe41, Cbr1, Ccdc127, Ccdc92, Ccnd1, Clec5a, Clspn, Cox6a2, Cubn, Cxcl1, Cyp1a1, Cyp2c24, Cyp7a1, Ddit4, Dram1, Dusp11, Dusp13b, Dusp26, Dyrk3, Eef1akmt3, Elovl7, Ermp1, Ero1b, Erp44, Exo1, Fsip1, Fstl4, Gem, Grin2c, Gucy2c, Hid1, Hmgn3, Ifi27l2a, Il23a, Il5ra, Isyna1, Kctd19, Lcn2, Lrrc52, Lrriq3, M6pr, Mlec, Ms4a4a, Ndc80, Nek2l1, Nhp2, Nol3, Nol8, Npc1l1, Nt5c2, Nupr1, Oip5, Pbdc1, Phgdh, Pla2g7, Plp2, Pnpla3, Psca, Pycr1, Rpl17, Rpl22, Rpl27al7, Rpl31l2, Rps12l2, Rps18l1, Rpsa, Rsph10b, S100g, Saraf, Sdcbp2, Sfn, Shc4, Slc1a6, Slc4a5, Slc7a1, Slc7a11, Smox, Spink1, Srprb, Ssu72, Stac2, Tafa1, Tafa4, Tchh, Tenm4, Tex15, Tm4sf19, Tmed3, Tmem258, Tmprss3, Tnfaip3, Traip, Trem3, Trib3, Ttc39a, Unc5b, Usp9x, Xkr5 (PMID 30723492)
- Adra1d, Adra2a, Aplnr, Aqp9, Cacna1a, Cat, Chek2, Chrm3, Chrnb2, Chrnb3, Clcn2, Cmklr2, Cox8a, Drd2, Egfr, Fbp2, Fgfr2, Flt4, Foxf1, Gpr37, Grin2d, Grk5, Hmox2, Htr1d, Il4r, Kcna2, Kcnj3, Kcnj5, Kcnma1, Klk1, Klk1c3, Kng1, Lama3, Mapk8ip1, Myo1c, Ncan, Nppa, Npr2, Nr3c2, Pde5a, Ptgds, Ptger2, Ptgis, Rb1, Ren, Scn11a, Scnn1b, Slc12a1, Slc18a3, Slc22a2, Slc4a2, Slco1a8, Sod1, Stat1, Tgfb2, Trpc6 (PMID 16644059)
- Acox1, Acsl1, Afdn, Aqp1, C9, Cd36, Cd63, Cst3, DCD, Dcn, Fabp4, Fdps, Fhl2, Fkbp1a, Fstl1, Got1, Gsta2, Gstm3, Hamp, Hbg1, Hpx, Hsd17b3, Hsd17b4, Ifrd1, Igfbp7, Igg-2a, Il2rb, Itih4, Lbp, Lyz2, Mgp, Nop58, Obsl1, Ogn, Pcolce, Pf4, Ppif, Ptpmt1, Rnf187, S100a10, S100a11, S100a6, Serpina3n, Slc27a1, Sparc, Tcf4, Tspan4, Umod, Usp10 (PMID 16239168)
- Acat2l1, Acsm5, Adgrl2, Cd151, Chchd2, Crnkl1, Crtap, Ctnna3, Dhrs7l1, Erbb2, Exoc7, Fam50a, Ftl1, Gpbp1l2, Krt42, Map2, Med26, Morn5, Myom3, Naa11, Nrip1, Pdha1l1, Prdm16, Rnf225, Rps4x, Rps4x-ps9, RT1-A, RT1-A1, RT1-A2, RT1-A3, RT1-CE1, RT1-CE10, RT1-CE12, RT1-CE16, RT1-CE3, RT1-CE4, RT1-CE5, RT1-T24-3, RT1-T24-4, Scd4, Six1, Slc37a2, Vash2 (PMID 33387578)
- ABCB1, Abcc3, Aldoa, Apex1, Asl, Btg2, Calu, Ccng1, Clu, Ctsl, Ddit3, Fgb, Gadd45a, Hspa1a, Icam1, Krt18, Krt8, Lgals3, Lpl, Mir16-2, Nfkbib, Odc1, Ptma, S100a8, S100a9, Slc2a1, Stat3, Tnfrsf1a, Tp53, Txn1 (PMID 17522070)
- C1qbp, Calm1, Hipk3, Insig1, Itgb1, Mir127, Mir182, Mir185, Mir21, Mir296, Mir31, Mir326, Mir330, Mir346, Mir34c, Mir370, Mir433, Mir434, Mir465, Mir484, Mir504, Mir742, Mir759, Mir877, Mir878, Mirlet7b, Mirlet7e, Tpm1 (PMID 22112502)
- Mir101-2, Mir122, Mir146b, Mir155, Mir183, Mir184, Mir192, Mir193, Mir194-1, Mir194-2, Mir19a, Mir200a, Mir200b, Mir20a, Mir22, Mir223, Mir340, Mir340-2, Mir342, Mir3473, Mir365b, Mir429, Mir450a1, Mir532, Mir802, Mir92a1, Mirlet7i (PMID 27397436)
- Bmp3, Calm3, Ccnc, Fgfr4, Gip, Igf2, Igfbp5, Mapk3, Nr4a1, Pcna, Prkch, Prkcz, Rab13, Ralb, Rps6ka1 (PMID 17032414)
- Ache, Adam3, Agtr2, Atp1a2, Gabra4, Htr2a, Ppp1r1c, Prkar2b, Prl, Rorb (PMID 12832660)
- Araf, Cox5b, Cyp4a8, Fgf10, Gstm2, Itpka, Mapk1, Snca, Sst, Tac3 (PMID 17805973)
- Adm, Calcrl, Hif1a, Il1b, Ramp1, Ramp2, Ramp3 (PMID 16713642)
- Acot9, Cd276, Cdh13, Ica1, Tes, Tmem184c (PMID 21784091)
- Bax, Casp3, Fn1, Nlrp3, Tab1 (PMID 39736447)
- Acaca, Cpt1a, Ppara, Srebf1 (PMID 31918260)
- Bcl2l1, Fadd, Jak1, Map2k5 (PMID 26062544)
- Cryab, Des, Klf6, Serpinh1 (PMID 15728706)
- Cyba, Cybb, Ncf1, Ncf2 (PMID 17854599)
- Gabbr2, Gabrr2, Rnase6, Timp3 (PMID 19784758)
- Kdr, Pecam1, Pgf, Vwf (PMID 23845850)
- Abcb1a, Nqo1, Phlda1 (PMID 15976192)
- Actb, Ppia, Gapdh (PMID 22563491)
- Angpt1, Angpt2, Tek (PMID 15135347)
- Ccl2, Hmgb1, Tlr2 (PMID 22683883)
- Cyp2d4, Fgg, Smurf2 (PMID 12921627)
- Dnajb1, Junb, Ppp1r15a (PMID 18346771)
- Eif2ak2, Mx2, Oas1a (PMID 15123359)
- Fzd2, Wnt4, Wnt5a (PMID 16780995)
- Gli2, Ptch1, Smo (PMID 27590029)
- Il10, Il4, Il6 (PMID 14567445)
- Ace2, Mas1 (PMID 19793108)
- Acta2, Pdgfrb (PMID 15623374)
- Akt1, Ifng (PMID 23374533)
- Apoa1, Orm1 (PMID 15816358)
- Bmp2, Fgf2 (PMID 17158861)
- Col1a1, Col3a1 (PMID 12632512)
- Col1a2, Tgfb1 (PMID 10535884)
- Col5a1, Hspg2 (PMID 17056239)
- Cyp2e1, Timp1 (PMID 11903743)
- Ednrb, Ptafr (PMID 12873816)
- Eln, Mmp12 (PMID 22223197)
- Fas, Faslg (PMID 16609999)
- Fos, Jun (PMID 8825185)
- Gsr, Txnrd1 (PMID 17202758)
- Hmox1, Tnf (PMID 12963497)
- Igf1, Igfbp1 (PMID 15070850)
- Igf1r, Mecp2 (PMID 27350269)
- Inhba, Inhbc (PMID 12706302)
- Mmp13, Tgfa (PMID 17631135)
- Mmp16, Mmp2 (PMID 15650781)
- Mmp9, Ptgs2 (PMID 16420518)
- Myc, Pvr (PMID 16440345)
- Nos1, Nos3 (PMID 16325526)
- Serpine1, Smad7 (PMID 12445421)
- Smad2, Smad4 (PMID 16570350)
- Smad3, Tgfbr2 (PMID 15818738)
- Abcb1b (PMID 15120965)
- Agtr1a (PMID 12930639)
- Ahr (PMID 31168027)
- Anxa3 (PMID 18182385)
- Bmp6 (PMID 18472332)
- Cast (PMID 16871587)
- Ccn2 (PMID 16484506)
- Ccna2 (PMID 25852135)
- Cd14 (PMID 16045604)
- Chka (PMID 7852267)
- Cyp3a23-3a1 (PMID 21224420)
- Cyp4a2 (PMID 24582681)
- Dnmt1 (PMID 22841775)
- Edn1 (PMID 17595544)
- Egf (PMID 16097045)
- Entpd2 (PMID 15651265)
- Esr1 (PMID 14716833)
- Fgf7 (PMID 17692400)
- Foxm1 (PMID 17256749)
- Gpnmb (PMID 15763343)
- Hgf (PMID 12445174)
- Hras (PMID 8847708)
- Lmcd1 (PMID 23558518)
- Mat2a (PMID 17485851)
- Met (PMID 17009398)
- Mmp3 (PMID 18481824)
- Mst1 (PMID 8074719)
- Myd88 (PMID 23146752)
- Nfkb1 (PMID 38500399)
- Nos2 (PMID 15135310)
- Prdx1 (PMID 16309569)
- Ptn (PMID 11999218)
- Rela (PMID 17030452)
- Rgn (PMID 12482026)
- Rock2 (PMID 30783172)
- Runx2 (PMID 17334410)
- Scn7a (PMID 13678700)
- Slc2a3 (PMID 19224547)
- Smad1 (PMID 17525996)
- Tgm2 (PMID 17708605)
- Timp2 (PMID 15860571)
- Tlr4 (PMID 17504260)
- Tm4sf4 (PMID 17069928)
- Trpm7 (PMID 23958495)
- Ucp2 (PMID 18314881)
- Vegfa (PMID 10613739)

The compound affects the expression of mRNA:
- Abcc6, Acads, Acox3, Adam10, Adora1, Ak2, Alox15, Alox5ap, Amph, Ap2b1, Arnt2, Asgr1, Atf3, Axl, Bcl2l1, Brca1, C3ar1, Cd36, Cd44, Cdk11b, Cfi, Chrna4, Chrnb3, Crhr2, Cyp2a2, Cyp2b15, Cyp2b3, Cyp2c11, Ddx46, Dgkg, Dnajc3, Drgx, Efna5, Enpep, Ephx2, Fas, Fcgr2b, Fgd4, Fmo1, Fos, Gabra5, Gabrg1, Galnt5, Gckr, Gk, Gria1, Gstm5, Gstp1, Gtf2b, Gtf3c1, Gucy2c, Hspb3, Htr3b, Id3, Ifngr1, Il12rb2, Il1r2, Il5, Irf1, Itga1, Itgb4, Itih3, Kcnh1, Kcnh7, Kcnip3, Kcnn4, Kynu, Lgals3, Lifr, Lilrb3, Masp2, Mat1a, Mgst1, Mst1, Mtnr1b, Ncor1, Ncr1, Nme1, Npr2, Npy1r, Nr1d2, Nrbf2, Olr1271, P2rx2, P2ry1, P2ry4, Pdlim7, Pfkfb2, Plg, Pon1, Ppm1f, Prim2, Prkaa1, Prkaa2, Prkag1, Prkch, Prlr, Psmc5, Ptpn5, Ramp1, Rapgef4, Rasa3, Ret, Rpl35a, Rps29, Rxrg, Ryr3, Scn11a, Sds, Sec11a, Serpina3m, Serpina3n, Serpinh1, Slc13a2, Slc14a1, Slc1a6, Slc2a3, Slc6a2, Slc7a9, Src, Srcin1, Strn, Suclg1, Sult2a6, Sycn, Tff3, Tuba1a, Ugt2b35, Vcan, Vegfb, Vegfc, Vegfd, Vim, Vtn, Wee1, Zfp36 (PMID 12734012)
- Acaa2, Acadm, Acox1, Acsl1, Apoa4, Apob, Apoc1, Apoc3, Apoc4, Bgn, Bnip3, Ccl5, Ctsh, Ctss, Cycs, Cyp1a2, Cyp51, Dad1, Dcn, Decr1, Dnajb9, Dusp1, Eci1, Fdx1, G6pc1, Gadd45a, Gclm, Gnrhr, Hadha, Hadhb, Hmgcl, Hmgcs1, Hmgcs2, Hspa13, Hspa2, Hspa4, Hspa5, Hspb1, Hspe1, Igf2r, Igfbp1, Il15, Itga7, Ivd, Lgals9, Mcl1, Mmp12, Mmp14, Nop58, Npm1, Otc, Pygl, Rpl13a, Rpl14, Rpl29, Rpl35, Rpl36, Rpl39, Rpl4, Rpl41, Rps11, Rps12, Rps13, Rps15a, Rps2, Rps21, Rps23, Rps24, Rps26, Rps27, Rps27a, Rps6, Rps7, Rps8, Sdc2, Slc10a1, Slc27a1, Slc27a2, Slco1a4, St3gal2, St6galnac3, Star, Tf, Timp2, Tnfrsf1a, Uba52, Ubc (PMID 15963342)
- Acsl4, Alas1, Col3a1, Coq3, Cpt1a, Cyp4b1, Fbn1, Fga, Fgb, Fgg, Fmo3, Fn1, RT1-DMb, Hsd17b2, Igf1, Mapk9, Marveld1, Padi2, Pc, Polb, Polr2a, Rab3b, Rpl31, Spink1, St6gal1, Stx1a, Timp1, Txnrd2, Ubp1, Ugt2b (PMID 16239168)
- Aqp1, Aqp2, Araf, Cacnb3, Clcn1, Clcn3, Cox4i1, Cox7a2, Cyp2c7, Cyp2e1, Cyp3a23-3a1, Cyp4a3, Cyp4f4, Esr2, Gsta2, Htr6, Kcnj1, Kcnj5, Map2k1, Map2k5, Mapk3, Slc17a1, Slc34a1, Slc6a3, Slc9a1 (PMID 17805973)
- Hmox1, Nfe2l2, Ugt1a1, UGT1A6, Ugt2b1 (PMID 32380060)
- Mir10b, Mir182, Mir21 (PMID 27397436)
- Acta2, Col1a1 (PMID 23262250)
- Cd14, Il1b (PMID 14572767)

The compound results in increased expression of protein:
- Ace, Atf3, C3ar1, Cd36, Cd44, Chm, Cxcl10, Dnase2b, Kcnn4, Lgals3, Phka1, Pkm, Ptprc, Ptpro, Pvr, Tbxas1, Vim, Vldlr (PMID 12629582)
- Abcb1a, Abcb1b, Abcc1, Abcc4, Abcg1, Nfkbie, Slc20a1, Slc25a4, Slc40a1, Slc7a1 (PMID 17544377)
- Cyp2b1, Cyp2b2, Cyp2c12, Cyp2c23, Cyp2c6, Cyp2c7, Cyp2d5, Cyp2d2, Cyp4a2 (PMID 17606319)
- Aldh1a1, Apoe, Camk1, Grm3, Ip6k1, Pdia3, Prdx2 (PMID 16845489)
- Atf4, Atf6, Ddit3, Eif2ak3, Ern1, Hspa5, Xbp1 (PMID 33779329)
- Ak4, Bckdha, Ca3, Glud1, Hspd1, Me1 (PMID 16538043)
- Flt1, Hif1a, Kdr, Pecam1, Vwf (PMID 23845850)
- Akt1, Bcl2, Vegfa (PMID 35236242)
- ALT, Cat, Sirt1 (PMID 28347707)
- Angpt1, Angpt2, Tek (PMID 15135347)
- Aqp2, Scnn1b, Slc9a3 (PMID 16192424)
- B2m, Havcr1, Lcn2 (PMID 30825423)
- Bdkrb1, Bdkrb2, Col1a1 (PMID 18054572)
- Col1a2, Mmp13, Mmp9 (PMID 17631135)
- Ifna1, Ifng, Mx2 (PMID 15123359)
- Mki67, Nos1, Nos3 (PMID 16325526)
- Mmp1, Mmp3, Timp2 (PMID 17094476)
- Scnn1a, Slc12a1, Slc12a3 (PMID 15673309)
- Acta2, Tgfb1 (PMID 11408273)
- Agt, Gcg (PMID 12632514)
- Agtr1a, Pdgfb (PMID 12930639)
- Alox5, Alox5ap (PMID 16033810)
- Axl, Gas6 (PMID 16799993)
- Bmp2, Smad1 (PMID 17158861)
- Ccnd1, Cdk4 (PMID 17298859)
- Ddt, P4hb (PMID 18930782)
- Eln, Mmp12 (PMID 22223197)
- Fas, Faslg (PMID 17105443)
- Got1, Gpt (PMID 15095147)
- Hmgb1, Tlr2 (PMID 22683883)
- Igf1, Igf1r (PMID 12800242)
- Il6, Tnf (PMID 14695773)
- Inhba, Inhbc (PMID 12706302)
- Lep, Ptgr1 (PMID 27623180)
- Mapk1, Rps6ka1 (PMID 17805973)
- Mapk9, Nfe2l2 (PMID 18081878)
- Mmp16, Mmp2 (PMID 15650781)
- Mpo, Tf (PMID 15745444)
- Tnfrsf1a, Tnfrsf1b (PMID 24389507)
- ABCB1 (PMID 12642476)
- Ace2 (PMID 19793108)
- Adamts13 (PMID 16689760)
- Adm (PMID 16610064)
- Afp (PMID 16965562)
- Aif1 (PMID 27241356)
- Alb (PMID 23146695)
- Alpl (PMID 26862777)
- Anxa3 (PMID 18182385)
- Bcl2l1 (PMID 16038630)
- Cast (PMID 16871587)
- Ccl2 (PMID 25478064)
- Ccn2 (PMID 16420518)
- Col3a1 (PMID 17157831)
- Cryab (PMID 15728706)
- Cyp2e1 (PMID 21224420)
- Des (PMID 17030452)
- Dnmt1 (PMID 22841775)
- Edn1 (PMID 12575897)
- Ednrb (PMID 12708965)
- F3 (PMID 30719803)
- Fabp1 (PMID 15696188)
- Fbn1 (PMID 14661032)
- Fgf2 (PMID 16116963)
- Fgf9 (PMID 17662249)
- Fn1 (PMID 15030980)
- G6pd (PMID 61145)
- Gja1 (PMID 15685554)
- Hgf (PMID 17166617)
- Hmox1 (PMID 14572336)
- Hspa1a (PMID 15690153)
- Il10 (PMID 15603720)
- Il1a (PMID 17904177)
- Il1b (PMID 15830285)
- Ilk (PMID 16941698)
- Kcnma1 (PMID 17229879)
- Mecp2 (PMID 22056649)
- Mme (PMID 16449355)
- Myc (PMID 27818223)
- Myd88 (PMID 23146752)
- Nos2 (PMID 12741479)
- Pcna (PMID 16609998)
- Pdgfrb (PMID 19646978)
- Ptgs2 (PMID 15876570)
- Rela (PMID 15959796)
- Ren (PMID 16713642)
- Rgn (PMID 12482026)
- Smad3 (PMID 15818738)
- Smad4 (PMID 17334410)
- Sod1 (PMID 17877538)
- Sord (PMID 17374462)
- Spp1 (PMID 15548383)
- Sqstm1 (PMID 26882442)
- Tgm2 (PMID 17708605)
- Timp1 (PMID 15633229)
- Tlr4 (PMID 17504260)
- Tm4sf4 (PMID 17069928)
- Trpm7 (PMID 23958495)
- Ucp2 (PMID 18314881)

The compound results in decreased expression of protein:
- Adora1, Adra2b, Alox15, Ccnd2, Cyp2c11, Cyp2j3, Cyp3a18, Fmo1, Gja5, Hspa1a, Hspb3, Il6r, Irs2, Pde2a, Pebp1, Scn3b, Sds, Slc1a2, Slc22a8, Slc7a9, Suclg1, Sult1a1, Sult1c2 (PMID 12629582)
- Abcc6, Abcc8, Slc13a2, Slc16a10, Slc1a3, Slc22a1, Slc24a3, Slc2a5, Slc34a2, Slc6a13, Slc6a6 (PMID 17544377)
- Dnm1l, Lamp2, Mfn2, Nrf1, Pink1, Ppargc1a, Prkn, Rab7a, Sod2, Tfam (PMID 26882442)
- Cyp1a2, Cyp2a1, Cyp2b3, Cyp2c11, Cyp2c13, Cyp2c22, Cyp2e1 (PMID 17606319)
- Abca1, Gpx1, Pon1, Pon3, Ppard (PMID 25478064)
- Cyp1a1, Cyp2b1, Cyp3a2 (PMID 10445401)
- Acta2, Pdgfrb (PMID 17069927)
- Casp3, Nfe2l2 (PMID 35236242)
- Cybb, Nox4 (PMID 17854599)
- Ifng, Il2 (PMID 15603720)
- Il2ra, Tfrc (PMID 18340409)
- Mmp2, Mmp9 (PMID 17156884)
- Ndrg2, Tf (PMID 16538043)
- Abcc2 (PMID 12642476)
- Alb (PMID 12867299)
- Bambi (PMID 23146752)
- Bcl2 (PMID 39736447)
- Bglap (PMID 12631673)
- Cat (PMID 24975872)
- Cdh1 (PMID 30254303)
- Cyp3a23-3a1 (PMID 21224420)
- Gjb1 (PMID 17624652)
- Hmox1 (PMID 21055838)
- Hsd11b2 (PMID 16192424)
- Hspa1b (PMID 15338365)
- Kcnmb1 (PMID 17229879)
- Nfkb1 (PMID 8825185)
- Nfkbia (PMID 16943688)
- Nos3 (PMID 12575897)
- Nqo1 (PMID 24293383)
- Pparg (PMID 23500774)
- Pten (PMID 22841775)
- Rbp1 (PMID 12889522)
- Slc9a3 (PMID 15673309)
- Smad7 (PMID 16872305)
- Synm (PMID 16484507)
- Ugt2b7 (PMID 32380060)

The compound results in increased methylation of promoter:
- Afm, Apoa5, Bbox1, Cdh17, Clk1, Cmbl, Mug6, Creb3l3, Depdc7, Eif4h, Etnk2, Fam3a, Gulo, Hfe, Hibadh, Inhbc, Kctd6, Ldlrad4, Lipc, Mphosph8, Ndufb6, Nfia, Nherf4, Nr1h3, Pex16, Pigu, Pklr, Ppm1b, Proc, Prss53, Rbbp9, Rcan1, Scrn1, Sec16b, Sema4g, Serpina11, Slc22a7, Slc25a16, Slc25a47, Slc27a5, Slc43a3, Snx24, Spp2, Taok3, Tm6sf2, Tsc22d3, Ube2g1, Usp47, Zbtb39, Zbtb7b, Zfp111, Zfp523 (PMID 30690589)
- Pten (PMID 22841775)
- Smad7 (PMID 24211420)

The compound results in increased activity of protein:
- Edn1, Egf, Ern1, Il1a, Il1b, Nupr1, Stat1, Tgfa, Tnf (PMID 25858767)
- Casp3, Casp8, Casp9 (PMID 12388182)
- Rela, Smad3, Stat3 (PMID 17009398)
- Ada, Ampd2 (PMID 19900420)
- Ednrb, Ptafr (PMID 12873816)
- Adamts13 (PMID 16689760)
- Cat (PMID 12893363)
- Cyp2e1 (PMID 17710613)
- Enpp2 (PMID 17850827)
- Ggt1 (PMID 15700767)
- Got1 (PMID 17200984)
- Gpt (PMID 15506549)
- Hmox1 (PMID 16978757)
- Ilk (PMID 16941698)
- Mmp2 (PMID 12930639)
- Mmp9 (PMID 16097048)
- Mpo (PMID 14697411)
- Smpd2 (PMID 18226198)
- Tgfb1 (PMID 16652398)
- Xdh (PMID 30825423)

The compound results in decreased activity of protein:
- Acox1, Hnf1a, Hnf4a, Ppara, Ppard, Pparg, Rxra, Tfam (PMID 25858767)
- Cyp1a2, Cyp2c11, Cyp2e1, Cyp3a2 (PMID 14706259)
- Cat, Fads1 (PMID 12679053)
- Cyp1a1, CYP2C9 (PMID 16288784)
- Gpx1, Sod1 (PMID 17030452)
- Mmp2, Mmp9 (PMID 17156884)
- Abcc2 (PMID 16899240)
- Ache (PMID 16496349)
- Alad (PMID 18989868)
- Asah2 (PMID 18226198)
- Btd (PMID 12867299)
- Ckb (PMID 19688255)
- Gsr (PMID 16724977)
- Nos3 (PMID 12943827)
- Pah (PMID 16139311)

The compound affects the expression of protein:
- Casp12, Ccnf, Pcna (PMID 16092975)
- Cat, Hmgcr, Me1 (PMID 15900909)
- Acta2, Des (PMID 23262250)
- Pdia3, Rida (PMID 16613267)
- Ppara, Pparg (PMID 15959796)
- Ugt1a1, UGT1A6 (PMID 32380060)
- Scnn1g (PMID 16192424)

The compound results in increased phosphorylation of protein:
- Mapk1, Mapk3, Mapk8 (PMID 17285312)
- Smad2, Smad3 (PMID 24211420)
- Akt1 (PMID 18317400)
- Msn (PMID 30783172)
- Rb1 (PMID 17256749)
- Rela (PMID 30254303)
- Smad1 (PMID 17158861)

The compound results in decreased expression of mRNA alternative form:
- Mir10b, Mir29c, MIR302C, Mir30b, Mir30c1, Mir30c2, Mir376c, Mir503 (PMID 22363424)

The compound results in increased secretion of protein:
- Gpt, Sord (PMID 10757424)
- Tgfb1, Tnf (PMID 15573910)
- Afp (PMID 1711115)
- Got1 (PMID 31918260)
- Il1b (PMID 15714805)

The compound affects the localization of protein:
- Nfe2l2, Rela (PMID 24975872)
- Cycs (PMID 16038630)
- Nos1 (PMID 16325526)

The compound results in decreased phosphorylation of protein:
- Akt1 (PMID 12388182)
- Mapk14 (PMID 17285312)
- Nos3 (PMID 12891555)

The compound results in increased metabolism of protein:
- Ddt, Mif (PMID 36804491)
- Hmox1 (PMID 16978757)

The compound results in decreased secretion of protein:
- Alb (PMID 29251412)
- Nppa (PMID 16449355)

The compound results in decreased expression of:
- Cat, Gsr (PMID 10757424)

The compound affects the activity of protein:
- Ptgs2 (PMID 18420326)
- Tfrc (PMID 16819174)

The compound affects the localization of protein modified form:
- Aqp2 (PMID 16192424)

The compound results in decreased expression of protein modified form:
- Creb1 (PMID 27590029)

The compound results in increased degradation of protein:
- Cyp2e1 (PMID 12679053)

The compound results in increased expression of protein modified form:
- Ddt (PMID 36804491)

The compound results in decreased activity of protein polymorphism:
- Gstm1 (PMID 12611589)

The compound results in increased expression of mRNA alternative form:
- Mir764 (PMID 22363424)

The compound results in increased cleavage of protein:
- Mmp13 (PMID 16484506)

The compound results in increased expression of:
- Nos2 (PMID 16614485)

Interactions in context:
- schizandrin B inhibits the reaction [the compound results in decreased expression of 9530082P21RIKL mRNA] (PMID 31150632)
- schizandrin B inhibits the reaction [the compound results in decreased expression of A1CF mRNA] (PMID 31150632)
- schizandrin B inhibits the reaction [the compound results in increased expression of A2M mRNA] (PMID 31150632)
- schizandrin B inhibits the reaction [the compound results in decreased expression of AADAC mRNA] (PMID 31150632)
- schizandrin B inhibits the reaction [the compound results in decreased expression of AADAT mRNA] (PMID 31150632)
- schizandrin B inhibits the reaction [the compound results in decreased expression of AAMDC mRNA] (PMID 31150632)
- schizandrin B inhibits the reaction [the compound results in increased expression of AATF mRNA] (PMID 31150632)
- schizandrin B inhibits the reaction [the compound results in decreased expression of ABAT mRNA] (PMID 31150632)
- Rutin inhibits the reaction [the compound results in decreased expression of ABCA1 mRNA] (PMID 25478064)
- Rutin inhibits the reaction [the compound results in decreased expression of ABCA1 protein] (PMID 25478064)
- schizandrin B inhibits the reaction [the compound results in decreased expression of ABCA2 mRNA] (PMID 31150632)
- schizandrin B inhibits the reaction [the compound results in decreased expression of ABCA3 mRNA] (PMID 31150632)
- schizandrin B inhibits the reaction [the compound results in decreased expression of ABCA6 mRNA] (PMID 31150632)
- schizandrin B inhibits the reaction [the compound results in decreased expression of ABCA8A mRNA] (PMID 31150632)
- schizandrin B inhibits the reaction [the compound results in increased expression of ABCB1A mRNA] (PMID 31150632)
- schizandrin B inhibits the reaction [the compound results in increased expression of ABCB1B mRNA] (PMID 31150632)
- schizandrin B inhibits the reaction [the compound results in decreased expression of ABCB4 mRNA] (PMID 31150632)
- schizandrin B inhibits the reaction [the compound results in decreased expression of ABCB7 mRNA] (PMID 31150632)
- [the compound co-treated with Valproic Acid] affects the expression of ABCC2 mRNA (PMID 17617793)
- schizandrin B inhibits the reaction [the compound results in decreased expression of ABCC6 mRNA] (PMID 31150632)
- schizandrin B inhibits the reaction [the compound results in decreased expression of ABCC8 mRNA] (PMID 31150632)
- schizandrin B inhibits the reaction [the compound results in decreased expression of ABCD1 mRNA] (PMID 31150632)
- schizandrin B inhibits the reaction [the compound results in decreased expression of ABCD2 mRNA] (PMID 31150632)
- schizandrin B inhibits the reaction [the compound results in decreased expression of ABCD3 mRNA] (PMID 31150632)
- schizandrin B inhibits the reaction [the compound results in decreased expression of ABCD4 mRNA] (PMID 31150632)
- schizandrin B inhibits the reaction [the compound results in increased expression of ABCE1 mRNA] (PMID 31150632)
- schizandrin B inhibits the reaction [the compound results in decreased expression of ABCG2 mRNA] (PMID 31150632)
- schizandrin B inhibits the reaction [the compound results in decreased expression of ABCG3 mRNA] (PMID 31150632)
- schizandrin B inhibits the reaction [the compound results in decreased expression of ABCG5 mRNA] (PMID 31150632)
- schizandrin B inhibits the reaction [the compound results in decreased expression of ABCG8 mRNA] (PMID 31150632)
- schizandrin B inhibits the reaction [the compound results in decreased expression of ABHD1 mRNA] (PMID 31150632)
- schizandrin B inhibits the reaction [the compound results in decreased expression of ABHD12 mRNA] (PMID 31150632)
- schizandrin B inhibits the reaction [the compound results in decreased expression of ABHD14A mRNA] (PMID 31150632)
- schizandrin B inhibits the reaction [the compound results in decreased expression of ABHD14B mRNA] (PMID 31150632)
- schizandrin B inhibits the reaction [the compound results in decreased expression of ABHD15 mRNA] (PMID 31150632)
- schizandrin B inhibits the reaction [the compound results in increased expression of ABHD17B mRNA] (PMID 31150632)
- schizandrin B inhibits the reaction [the compound results in decreased expression of ABHD18 mRNA] (PMID 31150632)
- schizandrin B inhibits the reaction [the compound results in decreased expression of ABHD2 mRNA] (PMID 31150632)
- schizandrin B inhibits the reaction [the compound results in increased expression of ABI1 mRNA] (PMID 31150632)
- schizandrin B inhibits the reaction [the compound results in decreased expression of ACAA1A mRNA] (PMID 31150632)
- Glycyrrhizic Acid inhibits the reaction [the compound results in increased expression of ACACA mRNA] (PMID 31918260)
- Silybin inhibits the reaction [the compound results in increased expression of ACACA mRNA] (PMID 31918260)
- schizandrin B inhibits the reaction [the compound results in decreased expression of ACACB mRNA] (PMID 31150632)
- schizandrin B inhibits the reaction [the compound results in decreased expression of ACAD10 mRNA] (PMID 31150632)
- schizandrin B inhibits the reaction [the compound results in decreased expression of ACAD11 mRNA] (PMID 31150632)
- schizandrin B inhibits the reaction [the compound results in decreased expression of ACAD8 mRNA] (PMID 31150632)
- schizandrin B inhibits the reaction [the compound results in decreased expression of ACAD9 mRNA] (PMID 31150632)
- schizandrin B inhibits the reaction [the compound results in decreased expression of ACADL mRNA] (PMID 31150632)
- schizandrin B inhibits the reaction [the compound results in decreased expression of ACADM mRNA] (PMID 31150632)
- schizandrin B inhibits the reaction [the compound results in decreased expression of ACADS mRNA] (PMID 31150632)
- schizandrin B inhibits the reaction [the compound results in decreased expression of ACADSB mRNA] (PMID 31150632)
- schizandrin B inhibits the reaction [the compound results in increased expression of ACAP2 mRNA] (PMID 31150632)
- schizandrin B inhibits the reaction [the compound results in decreased expression of ACAT1 mRNA] (PMID 31150632)
- schizandrin B inhibits the reaction [the compound results in decreased expression of ACBD4 mRNA] (PMID 31150632)
- schizandrin B inhibits the reaction [the compound results in decreased expression of ACBD5 mRNA] (PMID 31150632)
- schizandrin B inhibits the reaction [the compound results in increased expression of ACE mRNA] (PMID 31150632)
- Perindopril promotes the reaction [the compound results in increased expression of ACE2 mRNA] (PMID 19793108)
- Perindopril promotes the reaction [the compound results in increased expression of ACE2 protein] (PMID 19793108)
- schizandrin B inhibits the reaction [the compound results in decreased expression of ACMSD mRNA] (PMID 31150632)
- schizandrin B inhibits the reaction [the compound results in decreased expression of ACO1 mRNA] (PMID 31150632)
- schizandrin B inhibits the reaction [the compound results in decreased expression of ACOT12 mRNA] (PMID 31150632)
- schizandrin B inhibits the reaction [the compound results in decreased expression of ACOT13 mRNA] (PMID 31150632)
- schizandrin B inhibits the reaction [the compound results in decreased expression of ACOT5 mRNA] (PMID 31150632)
- schizandrin B inhibits the reaction [the compound results in increased expression of ACOT9 mRNA] (PMID 31150632)
- schizandrin B inhibits the reaction [the compound results in decreased expression of ACOX2 mRNA] (PMID 31150632)
- schizandrin B inhibits the reaction [the compound results in decreased expression of ACOX3 mRNA] (PMID 31150632)
- schizandrin B inhibits the reaction [the compound results in decreased expression of ACRBP mRNA] (PMID 31150632)
- schizandrin B inhibits the reaction [the compound results in decreased expression of ACSF2 mRNA] (PMID 31150632)
- schizandrin B inhibits the reaction [the compound results in decreased expression of ACSL1 mRNA] (PMID 31150632)
- schizandrin B inhibits the reaction [the compound results in decreased expression of ACSM1 mRNA] (PMID 31150632)
- schizandrin B inhibits the reaction [the compound results in decreased expression of ACSM2 mRNA] (PMID 31150632)
- schizandrin B inhibits the reaction [the compound results in decreased expression of ACSM5 mRNA] (PMID 31150632)
- schizandrin B inhibits the reaction [the compound results in decreased expression of ACSS3 mRNA] (PMID 31150632)
- schizandrin B inhibits the reaction [the compound results in increased expression of ACTA1 mRNA] (PMID 31150632)
- [4-(3-(2-propyl-3-hydroxy-4-acetyl)phenoxy)propyloxyphenoxy acetic acid co-treated with the compound] results in increased expression of ACTA2 protein (PMID 12512042)
- bakuchiol inhibits the reaction [the compound results in increased expression of ACTA2 protein] (PMID 17292878)
- boldine inhibits the reaction [the compound results in increased expression of ACTA2 protein] (PMID 38500399)
- [the compound co-treated with Ethanol] results in increased expression of ACTA2 mRNA (PMID 30543783)
- [the compound co-treated with Ethanol] results in increased expression of ACTA2 protein (PMID 30543783)
- [the compound co-treated with lard co-treated with Ethanol] results in increased expression of ACTA2 protein (PMID 17223571)
- Carvedilol inhibits the reaction [the compound results in increased expression of ACTA2 protein] (PMID 30254303)
- CCN2 affects the reaction [the compound results in increased expression of ACTA2 protein] (PMID 16652398)

Compound: Carbon Tetrachloride (MeSH D002251)
